DHFR: innate immunity interactions
Curated in InnateDB. Organism: Homo sapiens.

NFYA interacts with DHFR (physical association; DHFR dna). chromatin immunoprecipitation assay, epithelial cell, colorectal cancer cell line, PMID 16738336
TP53 interacts with DHFR (physical association; DHFR dna). chromatin immunoprecipitation assay, epithelial cell, colorectal cancer cell line, PMID 16738336